Loss of CHGA Protein as a Potential Biomarker for Colon Cancer Diagnosis: A Study on Biomarker Discovery by Machine Learning and Confirmation by Immunohistochemistry in Colorectal Cancer Tissue Microarrays
Loss of CHGA Protein as a Potential Biomarker for Colon Cancer Diagnosis: A Study on Biomarker Discovery by Machine Learning and Confirmation by Immunohistochemistry in Colorectal Cancer Tissue Microarrays. Xueli Zhang, et al. Cancers (Basel). 2022 Jun;14(11):2664. PMC9179857, F3

PPI network and biological function analysis of the predicted biomarkers. (A) PPI relationships and enriched pathways (table) for the 12 predicted biomarkers. A total of seven predicted biomarkers related to each other. In addition, nine predicted biomarkers were mapped on the response to stress pathway. The candidate biomarkers that had a strong relationship were mapped in the same pathway. (B) PPI network for predicted and confirmed biomarkers. The color of lines represented the confidence of connected evidence: the closer to red, the higher evidence. Generally, the predicted and confirmed biomarkers had strong relationships with each other; specifically, not as the other ten predicted, which are connected closely, CHGA and SDC2 were separated from them and were hubs in their belonged small networks. (C) KEGG pathway enrichment analysis results for predicted and confirmed biomarkers. Big circles represent enriched pathways, and small circles/diamonds represent confirmed/predicted biomarkers. Pathways and biomarkers were connected if the biomarkers were mapped on the pathways. There were some overlapping pathways among the confirmed and predicted biomarkers, and five of them were mapped on the Dopaminergic synapse pathway. (D) Dopaminergic synapse pathway. (E) Diagnostic ROC curve for multiple biomarkers combined by the 12 predicted biomarkers, which showed an AUC of 0.964.

Candidate Homo sapiens genes, from OCR of the figure and alias matching: STOM, PTPRO, SPARC
